Free-fatty acid receptor-4 (FFA4) in human cancers and cancer cell lines
The role of free-fatty acid receptor-4 (FFA4) in human cancers and cancer cell lines. Ilya S. Senatorov, et al. Biochem Pharmacol. ;150:170-180. PMC5866782, F3

Mesenchymal stem cells (MSC) localized to the tumor microenvironment produce 16:4(n-3) PUFA in response to platinum-based chemotherapeutics such as cisplatin via an intracellular signaling mechanism that is dependent on Ca+2, PLA2, thromboxane synthase (TXAS), and cyclooxygenase-1 (COX1) (). 16:4(n-3) that is released by MSC agonizes FFA4 on splenic macrophages (F4/80+/CD11blow in mice, presumably CD163+ in humans) to activate cytosolic PLA2 via an unresolved pathway that is likely Gαq/11/Ca+2-mediated. FFA4-induced activation of cPLA2 forms the lysophosphatidylcholine LPC(24:1), which directly alters the ability of platinum-based chemotherapeutics to mediate DNA damage responses in cancer cells, leading to chemoresistance to the agents (–).

Text mining of the figure suggests these Homo sapiens genes: PLA2G4D, PLA2G2E, PLA2G4A, PLA2G2C, PCSK7, MSC, PLA2G2F, PLA2G7, PLA2G3, PLA2G1B, PLA2G12B, PLA2G4C, KAT5, PLA2G10, PLA2G6, PLA2G2D, TBXAS1, PLA2G5, PLA2G12A, PLA2G2A
